# ERF14 regulon

Organism: Arabidopsis thaliana
Source: ATRM (Arabidopsis Transcriptional Regulatory Map)

Activated targets (2):
- ERF13 (AT2G44840), ethylene-responsive element binding factor 13: PMID 11950980
- ERF1 (AT3G23240), ethylene response factor 1: PMID 11950980, 17114278

Regulator gene: AT1G04370, Ethylene-responsive element binding factor 14
